Pathway figure: Models of the regulation of prenylation and trafficking of PBR-containing small GTPases by SmgGDS splice variants
Paper: Splice Variants of SmgGDS Control Small GTPase Prenylation and Membrane Localization. Tracy J. Berg, et al. J Biol Chem. 2010 Nov 12;285(46):35255-35266. PMC2975149, F6

Caption: Models of the regulation of prenylation and trafficking of PBR-containing small GTPases by SmgGDS splice variants. A, SmgGDS-607 may act directly or in cooperation with another protein (X) to stimulate GDP/GTP exchange and promote entry of nonprenylated GTPases into the prenylation pathway. A nonprenylated GTPase may remain bound to SmgGDS-607 until a signal allows it to undergo GDP/GTP exchange and be released to the PTase. Alternatively, a signal may stimulate binding of the nonprenylated GTPase to SmgGDS-607, where it is retained in the nonprenylated form until GDP/GTP exchange occurs. B, inability of a DN GTPase to bind GTP may inhibit its release from SmgGDS-607, thereby diminishing the interaction of the GTPase with the PTase. Overexpression of SmgGDS-607 will generate more complexes of SmgGDS-607 bound to nonprenylated DN GTPases, causing further retention of DN GTPases in the nonprenylated form. C–J, ability of SmgGDS-607 and SmgGDS-558 to selectively bind nonprenylated and prenylated small GTPases, respectively, suggests multiple roles for SmgGDS splice variants in the regulation of small GTPase prenylation and localization. Because prenylation is not reversible, SmgGDS-607 must intercept newly synthesized small GTPases before prenylation occurs. SmgGDS-607 may then store nonprenylated small GTPases in the cytoplasm as a reserve for rapid prenylation (C) or stimulate nonconventional signaling from cytosolic GTPases (D). SmgGDS-607 may also transfer nonprenylated small GTPases to the PTase (E). SmgGDS-558, which binds only prenylated small GTPases, may facilitate release of newly prenylated GTPases from the PTase (F) or transport GTPases to the ER (G). SmgGDS-558 may also transport fully processed GTPases from the ER to the PM (H) or extract these GTPases from the PM (I), potentially for transport to endomembranes where the small GTPases participate in different signaling pathways (J).
